declopramide
Homo sapiens, Comparative Toxicogenomics Database, MeSH C072799

Declopramide results in increased activity of protein:
- CASP9 (PMID 11953831)
